D-alanine degradation in Burkholderia cenocepacia (strain HI2424)

Class: Amino-acid degradation

Sub-pathway: NH(3) and pyruvate from D-alanine
Step 1 of 1: D-amino acid dehydrogenase, gene dadA (Bcen2424_1064), UniProt A0K5P0, EC 1.4.99.-
  a D-alpha-amino acid + A + H2O = a 2-oxocarboxylate + AH2 + NH4(+) [RHEA:18125]
  Cofactors: FAD
  Function: Oxidative deamination of D-amino acids.
